Organism: Homo sapiens
Source: CORUM
Cell line: HEK293 cells
Purification: coimmunoprecipitation
Reference: PMID 18270204

Subunits (3):
- FEM1A (fem-1 homolog A): Protein fem-1 homolog A
- NFKB1 (nuclear factor kappa B subunit 1): Nuclear factor NF-kappa-B p105 subunit
- PTGER4 (prostaglandin E receptor 4): Prostaglandin E2 receptor EP4 subtype

Complex: FEM1A-NFKB1(p105)-PTGER4 complex
Co-immunoprecipitation experiments demonstrated that EP4 interacted with not only EPRAP but also p105 and p50. The direct interaction and complex formation among EP4, EPRAP, and NFkappaB may participate in the anti-inflammatory function mediated by PGE2 (PMID: 18270204).
Synonyms: EPRAP-p105-EP4 complex
Functions: G protein-coupled receptor signaling pathway
